Cinnamtannin B2
KEGG compound C17629

Properties
Formula: C60H48O24
Exact mass: 1152.2536
Mol weight: 1153.00

Cross-references
PubChem: 96023973
KNApSAcK: C00009308
NIKKAJI: J642.147D
